Pathway: acetyl-CoA biosynthesis
Organism: Staphylococcus aureus (strain JH1)

Class: Metabolic intermediate biosynthesis

Sub-pathway: acetyl-CoA from acetate
Step 1 of 2: Acetate kinase, gene ackA (SaurJH1_1802), UniProt A6U2H8, EC 2.7.2.1
  acetate + ATP = acetyl phosphate + ADP [RHEA:11352]
  Cofactors: Mg(2+), Mn(2+)
  Location: Cytoplasm
  Evidence for the pathway: by sequence model
